RHEA:64864: phosphoenolpyruvate carboxykinase (GTP)

Enzyme classification: EC 4.1.1.32, phosphoenolpyruvate carboxykinase (GTP)
Equation: ITP + oxaloacetate = IDP + phosphoenolpyruvate + CO2
Left side:
- ITP [ITP(4−)]: CHEBI:61402; formula C10H11N4O14P3, charge -4; SMILES O=c1[nH]cnc2c1ncn2[C@@H]1O[C@H](COP(=O)([O-])OP(=O)([O-])OP(=O)([O-])[O-])[C@@H](O)[C@H]1O
- oxaloacetate [oxaloacetate(2−)]: CHEBI:16452; formula C4H2O5, charge -2; SMILES O=C([O-])CC(=O)C(=O)[O-]
Right side:
- IDP [IDP(3−)]: CHEBI:58280; formula C10H11N4O11P2, charge -3; SMILES O=c1[nH]cnc2c1ncn2[C@@H]1O[C@H](COP(=O)([O-])OP(=O)([O-])[O-])[C@@H](O)[C@H]1O
- phosphoenolpyruvate [phosphonatoenolpyruvate]: CHEBI:58702; formula C3H2O6P, charge -3; SMILES C=C(OP(=O)([O-])[O-])C(=O)[O-]
- CO2 [carbon dioxide]: CHEBI:16526; formula CO2, charge 0; SMILES O=C=O
Reaction SMILES (left to right): O=C1NC=NC2=C1N=CN2[C@@H]1O[C@H](COP(=O)([O-])OP(=O)([O-])OP(=O)([O-])[O-])[C@@H](O)[C@H]1O.O=C([O-])CC(=O)C(=O)[O-]>>O=C1NC=NC2=C1N=CN2[C@@H]1O[C@H](COP(=O)([O-])OP(=O)([O-])[O-])[C@@H](O)[C@H]1O.C=C(OP(=O)([O-])[O-])C(=O)[O-].O=C=O
Status: approved, chemically balanced.
Cross-references: KEGG R00726; MetaCyc RXN-12481

Literature: PMID:11851336
